Selenocysteinyl-tRNA(Sec) biosynthesis in Caldicellulosiruptor bescii (strain ATCC BAA-1888 / DSM 6725 / KCTC 15123 / Z-1320) (Anaerocellum thermophilum)

Class: Aminoacyl-tRNA biosynthesis

Sub-pathway: L-seryl-tRNA(Sec) from L-serine and tRNA(Sec)
Step 1 of 1: Serine--tRNA ligase, gene serS (Athe_0872), UniProt B9MQM8, EC 6.1.1.11
  tRNA(Ser) + L-serine + ATP = L-seryl-tRNA(Ser) + AMP + diphosphate + H(+) [RHEA:12292]
  tRNA(Sec) + L-serine + ATP = L-seryl-tRNA(Sec) + AMP + diphosphate + H(+) [RHEA:42580]
  Location: Cytoplasm
  Evidence for the pathway: by sequence model
